Candidate Homo sapiens genes, from OCR of the figure and alias matching: ATG4B, ATG3, ATG7, ATG12, ATG5, ATG10
Candidate Mus musculus genes, from OCR of the figure and alias matching: Atg4b, Atg3, Atg7, Atg12, Atg5, Atg10

Caption: Autophagy Pathway. The autophagic pathway procedes through a series of sequential steps. These begin with the initiation of the pathway and autophagosome nucleation. This is followed by autophagosomal elongation, a step mediated by two ubiquitin-like conjugation systems (i.e., ATG8, and the ATG5/ATG12 systems). ATG12 is conjugated to ATG5 by ATG7 (E1-like) and ATG10 (E2-like) enzymes. The resulting ATG5-ATG12 forms a complex with ATG16L1, which participates in elongation of the autophagic membrane. A second conjugation system requires the microtubule-associated protein-1 light chain 3 (LC3, ATG8). LC3 and its homologues are conjugated with the cellular lipid phosphatidylethanolamine (PE). The precursor form of LC3 is cleaved by the protease ATG4B to generate the LC3-I form, with an exposed lipid conjugation site at the C-terminal glycine residue. Conjugation of PE with LC3-I occurs from the sequential action of ATG7 (E1-like) and ATG3 (E2-like) activities. In mammals, the conversion of LC3-I (free form) to LC3-II (PE-conjugated form) is a key regulatory step in autophagosome formation. The next steps involve autophagosome maturation, including the sequestration of an autophagic cargo (e.g., dysfunctional mitochondria) followed by autophagosome/lysosome fusion. In the final stage, autophagosomal cargoes are digested by lysosomal enzymes, and the contents released for metabolic recycling.
Paper: Autophagy: An Integral Component of the Mammalian Stress Response. Stefan W. Ryter, et al. J Biochem Pharmacol Res. ;1(3):176-188. PMC3865984, F1
Pathway figure: Autophagy Pathway
